# colony stimulating factor 1 receptor
Class: catalytic receptor
Family: Type III RTKs: PDGFR, CSFR, Kit, FLT3 receptor family
Genes: human CSF1R; mouse Csf1r; rat Csf1r

Ligands:
- Endogenous: G-CSF [CSF3] (non-selective; human)
- Endogenous: IL-34 [IL34] (human)
- Endogenous: M-CSF [CSF1] (non-selective; human)
- Approved drug: axatilimab (antibody, binding; pKd 8.7; human)
- Approved drug: axatilimab (antibody, binding; pKd 11.0; human)
- Approved drug: pazopanib (inhibitor, inhibition; pIC50 6.8; human; PMID 18620382)
- Approved drug: pexidartinib (inhibitor, inhibition; pIC50 7.9; human; PMID 26222558)
- Approved drug: pimicotinib (inhibitor, inhibition; pIC50 6.3; human)
- Approved drug: quizartinib (inhibitor, inhibition; pKd 7.9; human; PMID 19754199)
- Approved drug: vimseltinib (inhibitor, inhibition; pIC50 8.4; human; PMID 35961460)
- Approved drug: vimseltinib (inhibitor, inhibition; pIC50 8.0; human)
- IL-34 [IL34] (agonist; human; PMID 18467591)
- AMG820 (antibody, binding, selective; pKd 9.3; human)
- LY3022855 (antibody, binding, selective; pEC50 10.1; human)
- cabiralizumab (antibody, binding, selective; pKd 9.0; human)
- emactuzumab (antibody, binding, selective; pKd 9.5; human)
- AC710 (inhibitor, inhibition; pKd 8.8; human; PMID 24900421)
- ARRY-382 (inhibitor, inhibition; pIC50 8.1; human)
- AZD6495 (inhibitor, inhibition; pIC50 8.2; human; PMID 19114305)
- BPR1R024 (inhibitor, inhibition; pIC50 9.3; human; PMID 34606263)
- CHMFL-KIT-64 (inhibitor, inhibition; pIC50 7.7; human; PMID 31250638)
- GR-389988 (inhibitor, inhibition; pIC50 8.7; human)
- GTP-14564 (inhibitor, inhibition; pIC50 6.5; human; PMID 12815052)
- GW-2580 (inhibitor, inhibition; pKd 8.7; human; PMID 22037378)
- GW-2580 (inhibitor, inhibition, selective; pIC50 7.2; human; PMID 16249345)
- IACS-9439 (inhibitor, inhibition; pIC50 8.8; human; PMID 32787110)
- IACS-9439 (inhibitor, inhibition, selective; pKd 9.0; human; PMID 32787110)
- JNJ-28312141 (inhibitor, inhibition; pIC50 9.2; human; PMID 19887542)
- JNJ-28312141 (inhibitor, inhibition; pKd 8.5; human; PMID 22037378)
- Ki-20227 (inhibitor, inhibition; pIC50 8.7; human; PMID 17121910)
- Ki-20227 (inhibitor, inhibition; pKd 9.1; human; PMID 22037378)
- OSI-930 (inhibitor, inhibition; pIC50 7.8; human; PMID 16424037)
- adrixetinib (inhibitor, inhibition; pKd 7.0; human)
- cediranib (inhibitor, inhibition; pIC50 7.0; human; PMID 15899831)
- cerdulatinib (inhibitor, inhibition, non-selective; pIC50 8.3; human; PMID 25253883)
- compound 29 [PMID: 31934767] (inhibitor, inhibition; pIC50 9.1; human; PMID 31934767)
- crenolanib (inhibitor, inhibition; pKd 7.5; human; PMID 22745105)
- dovitinib (inhibitor, inhibition; pIC50 7.4-8.5; human; PMID 19113866, 15598814)
- edicotinib (inhibitor, inhibition, selective; pIC50 8.5; human; PMID 26233509)
- elzovantinib (inhibitor, inhibition; pIC50 9.9; human)
- enrupatinib (inhibitor, inhibition; pIC50 7.0; human)
- ibcasertib (inhibitor, inhibition; pIC50 8.1; human; PMID 28004478)
- ilorasertib (inhibitor, inhibition; pIC50 8.5; human; PMID 22935731)
- linifanib (inhibitor, inhibition, non-selective; pIC50 8.5; human; PMID 16648571)
- onatasertib (inhibitor, inhibition; pIC50 7.6; human; PMID 26083478)
- segigratinib (inhibitor, inhibition; pIC50 8.4; human; PMID 31438996)
- sotuletinib (inhibitor, inhibition; pIC50 9.0; human; PMID 24498562)
- sotuletinib (inhibitor, inhibition; pKd 8.5; human; PMID 32787110)
- tandutinib (inhibitor, inhibition; pIC50 5.5; human; PMID 12124172)
- velzatinib (inhibitor, inhibition; pIC50 8.3; human; PMID 36728508)
- zotiraciclib (inhibitor, inhibition; pIC50 7.6; human; PMID 21860433)